# Alzheimer disease - Homo sapiens (human) (part 1 of 2)
KEGG pathway hsa05010
Organism: Homo sapiens (human) (Eukaryotes > Animals > Mammals > Primates)
Class: Human Diseases > Neurodegenerative disease

Alzheimer disease (AD) is a chronic disorder that slowly destroys neurons and causes serious cognitive disability. AD is associated with senile plaques and neurofibrillary tangles (NFTs). Amyloid-beta (Abeta), a major component of senile plaques, has various pathological effects on cell and organelle function. To date genetic studies have revealed four genes that may be linked to autosomal dominant or familial early onset AD (FAD). These four genes include: amyloid precursor protein (APP), presenilin 1 (PS1), presenilin 2 (PS2) and apolipoprotein E (ApoE). All mutations associated with APP and PS proteins can lead to an increase in the production of Abeta peptides, specfically the more amyloidogenic form, Abeta42. It was proposed that Abeta form Ca2+ permeable pores and bind to and modulate multiple synaptic proteins, including NMDAR, mGluR5 and VGCC, leading to the overfilling of neurons with calcium ions. Consequently, cellular Ca2+ disruptions will lead to neuronal apoptosis, autophagy deficits, mitochondrial abnormality, defective neurotransmission, impaired synaptic plasticity and neurodegeneration in AD. FAD-linked PS1 mutation downregulates the unfolded protein response and leads to vulnerability to ER stress.

Interactions and regulation:
* Key: -> activation, -| inhibition, => induced expression, =| repressed expression, --- binding, -+- dissociation, ..> indirect effect, -/- lost interaction, ... state change.
* APP --- NAE1; APBB1
* APP -| GAPDH
* MAPT -| NDUFA11 group (NDUFA11, NDUFS7, NDUFA1, NDUFA2, NDUFA3, COXFA4, NDUFA5, NDUFA6, NDUFA7, NDUFA8, NDUFA9, NDUFA10, NDUFAB1, NDUFB1, NDUFB2, NDUFB3, NDUFB4, NDUFB5, NDUFB6, NDUFB7, NDUFB8, NDUFB9, NDUFB10, NDUFC1, NDUFC2, NDUFS1, NDUFS2, NDUFS3, NDUFV1, NDUFS4, NDUFS5, NDUFS6, NDUFS8, NDUFV2, NDUFV3, NDUFA13, NDUFB11, NDUFA12, COXFA4L2, NDUFC2-KCTD14, 107984365 [NDUFA4], MT-ND1, MT-ND2, MT-ND3, MT-ND4, MT-ND4L, MT-ND5, MT-ND6)
* Manganese(2+) -| SDHA group (SDHA, SDHB, SDHC, SDHD)
* RTN3/RTN4 -| BACE1/BACE2
* Hg -| MME
* the complex of APOE + LPL -> LRP1
* Amyloid beta protein 40/Amyloid beta protein 42 -> PPID
* Amyloid beta protein 40/Amyloid beta protein 42 -| COX6B2 group (COX6B2, COX4I1, COX5B, COX6A1, COX6A2, COX6B1, COX6C, COX7A1, COX7A2, COX7B, COX7C, COX8A, COX7B2, COX8C, COX4I2, COX7A2L, COX5A, MT-CO1, MT-CO2, MT-CO3); HSD17B10
* PPID -> PPIF group (PPIF, SLC25A4, SLC25A5, SLC25A6, VDAC1, VDAC2, VDAC3, SLC25A31)
* CYCS -> CASP9
* CASP9 -> CASP3
* APAF1 -> CASP9
* Amyloid beta protein 40/Amyloid beta protein 42 -> FAS/TNFRSF1A; CHRM1 group (CHRM1, CHRM3, CHRM5, GRM5); AGER; GRIN1 group (GRIN1, GRIN2A, GRIN2B, GRIN2C, GRIN2D); CACNA1C group (CACNA1C, CACNA1D, CACNA1F, CACNA1S); CHRNA7/CHRFAM7A
* Amyloid beta protein 40/Amyloid beta protein 42 -> DKK1/DKK4/DKK2 (indirect effect)
* CHRM1 group -> GNAQ
* GNAQ -> PLCB1 group (PLCB1, PLCB2, PLCB3, PLCB4)
* PLCB1 group -> D-myo-Inositol 1,4,5-trisphosphate
* D-myo-Inositol 1,4,5-trisphosphate -> ITPR1/ITPR2/ITPR3
* FAS/TNFRSF1A -> FADD
* FADD -> CASP8
* CASP8 -> BID; CASP3
* DKK1/DKK4/DKK2 -| WNT16 group (WNT16, WNT4, WNT1, WNT2, WNT3, WNT5A, WNT6, WNT7A, WNT7B, WNT8A, WNT8B, WNT10B, WNT11, WNT2B, WNT9A, WNT9B, WNT10A, WNT5B, WNT3A)
* WNT16 group -> the complex of LRP6/LRP5 + FZD10 group (FZD10, FZD2, FZD5, FZD3, FZD1, FZD4, FZD6, FZD7, FZD8, FZD9)
* the complex of LRP6/LRP5 + FZD10 group -> DVL1/DVL2/DVL3
* DVL1/DVL2/DVL3 -| GSK3B
* GSK3B -> MAPT (phosphorylation)
* GSK3B -| CTNNB1 (phosphorylation)
* MAPT -| TUBA1B group (TUBA1B, TUBA3E, TUBA3D, TUBA8, TUBA4A, TUBA3C, TUBA1A, TUBAL3, TUBA1C); TUBB3 group (TUBB3, TUBB4A, TUBB4B, TUBB, TUBB8B, TUBB8, TUBB2B, TUBB2A, TUBB1, TUBB6, 124908013 [TUBB], 124908015 [TUBB], 124908041 [TUBB])
* AGER -> CYBB/NOX1/NOX4; HRAS/KRAS/NRAS
* HRAS/KRAS/NRAS -> ARAF/RAF1/BRAF
* ARAF/RAF1/BRAF -> MAP2K1/MAP2K2 (phosphorylation)
* MAP2K1/MAP2K2 -> MAPK1/MAPK3 (phosphorylation)
* CYBB/NOX1/NOX4 -> Superoxide
* Superoxide -> NFKB1/RELA
* NFKB1/RELA => NOS2; PTGS2; TNF; IL6; IL1A/IL1B; CSF1
* Calcium cation -> PPP3CA group (PPP3CA, PPP3CB, PPP3CC, PPP3R1, PPP3R2); NOS1; CAPN1/CAPN2; CALML6 group (CALML6, CALML5, CALM1, CALM2, CALM3, CALML3, CALML4)
* Calcium cation -> MAPK1/MAPK3 (indirect effect)
* MAPK1/MAPK3 -> CASP3
* CALML6 group -> PPP3CA group
* PPP3CA group -> BAD (dephosphorylation)
* PPP3CA group -> GSK3B
* GSK3B -> ARAF/RAF1/BRAF; MAP2K1/MAP2K2 (phosphorylation)
* NOS1 -> Nitric oxide
* Nitric oxide -> Peroxynitrite
* CAPN1/CAPN2 -> CDK5R1
* PSEN1/PSEN2 -> RYR3; ITPR1/ITPR2/ITPR3
* PSEN1/PSEN2 -| EIF2AK3; ERN1
* PSEN1/PSEN2 -| ATF6 (indirect effect)
* EIF2AK3 -> EIF2S1
* EIF2S1 -> ATF4
* ATF4 => DDIT3
* ERN1 -> XBP1
* ERN1 --- TRAF2
* TRAF2 -> MAP3K5
* MAP3K5 -> MAP2K7 (phosphorylation)
* MAP2K7 -> MAPK8/MAPK9/MAPK10 (phosphorylation)
* ATF6 => XBP1; DDIT3
* Amyloid beta protein 40/Amyloid beta protein 42 -| the complex of PSMA8 group (PSMA8, PSMA1, PSMA2, PSMA3, PSMA4, PSMA5, PSMA6, PSMA7, PSMB1, PSMB2, PSMB3, PSMB4, PSMB5, PSMB6, PSMB7) + PSMD14 group (PSMD14, ADRM1, PSMC1, PSMC2, PSMC3, PSMC4, PSMC5, PSMC6, PSMD1, PSMD2, PSMD3, PSMD4, PSMD7, PSMD8, PSMD9, PSMD11, PSMD12, PSMD13, SEM1, PSMD6)
* CASP12 -> CASP3
* Zinc cation -> GSK3B
* Amyloid beta protein 40/Amyloid beta protein 42 -> MAP3K5
* Fe2+ -> CDK5
* CDK5 -> GSK3B
* CDK5 -> MAPT (phosphorylation)
* CDK5R1 -> MAPT (phosphorylation)
* CASP3 -> MAPT
* CASP7 -> MAPT
* PSEN1 -> GSK3B
* GSK3B -| KLC3 group (KLC3, KIF5A, KIF5B, KIF5C, KLC1, KLC2, KLC4) (phosphorylation)
* [Protein]-N(epsilon)-(carboxymethyl)lysine/[Protein]-N(epsilon)-(carboxyethyl)lysine/[Protein]-pyrraline -> AGER
* AMBRA1 -> BECN2/BECN1 (phosphorylation)
* TNF -> TNFRSF1A
* INS -> INSR
* INSR -> IRS1/IRS4/IRS2 (phosphorylation)
* IRS1/IRS4/IRS2 -> PIK3CA group (PIK3CA, PIK3CB, PIK3CD, PIK3R1, PIK3R2, PIK3R3, P3R3URF-PIK3R3)
* PIK3CA group -> Phosphatidylinositol-3,4,5-trisphosphate
* Phosphatidylinositol-3,4,5-trisphosphate -> AKT3/AKT1/AKT2
* EIF2AK2 -| IRS1/IRS4/IRS2 (phosphorylation)
* MAPK8/MAPK9/MAPK10 -| IRS1/IRS4/IRS2 (phosphorylation)
* CHUK/IKBKB/IKBKG -| IRS1/IRS4/IRS2 (phosphorylation)
* MTOR -| the complex of ULK1/ULK2 + ATG13 + RB1CC1 + ATG101 (phosphorylation)
* the complex of BECN2/BECN1 + PIK3R4 + PIK3C3 + ATG14 + NRBF2 -> 1-Phosphatidyl-1D-myo-inositol 3-phosphate
* 1-Phosphatidyl-1D-myo-inositol 3-phosphate -> WIPI2/WIPI1
* ATG2A/ATG2B --- WIPI2/WIPI1

Genes:
* AKT3 (10000): AKT serine/threonine kinase 3 [K04456; EC 2.7.11.1]
* FRAT1 (10023): FRAT regulator of Wnt signaling pathway 1 [K03069]
* CASP12 (100506742): caspase 12 (gene/pseudogene) [K04741; EC 3.4.22.-]
* NDUFC2-KCTD14 (100532726): NDUFC2-KCTD14 readthrough [K03968]
* PPIF (10105): peptidylprolyl isomerase F [K09565; EC 5.2.1.8]
* ADAM10 (102): ADAM metallopeptidase domain 10 [K06704; EC 3.4.24.81]
* CDK5 (1020): cyclin dependent kinase 5 [K02090; EC 2.7.11.22]
* PSMD14 (10213): proteasome 26S subunit, non-ATPase 14 [K03030]
* TPTEP2-CSNK1E (102800317): TPTEP2-CSNK1E readthrough [K08960; EC 2.7.11.1]
* APC2 (10297): APC regulator of Wnt signaling pathway 2 [K02085]
* RTN3 (10313): reticulon 3 [K20723]
* TUBA1B (10376): tubulin alpha 1b [K07374]
* TUBB3 (10381): tubulin beta 3 class III [K07375]
* TUBB4A (10382): tubulin beta 4A class IVa [K07375]
* TUBB4B (10383): tubulin beta 4B class IVb [K07375]
* ATP5PD (10476): ATP synthase peripheral stalk subunit d [K02138]
* 107984365: cytochrome c oxidase subunit NDUFA4-like [K03948]
* UQCR11 (10975): ubiquinol-cytochrome c reductase, complex III subunit XI [K00420]
* P3R3URF-PIK3R3 (110117499): P3R3URF-PIK3R3 readthrough [K02649]
* ADRM1 (11047): ADRM1 26S proteasome ubiquitin receptor [K06691]
* FZD10 (11211): frizzled class receptor 10 [K02842]
* TUBA3E (112714): tubulin alpha 3e [K07374]
* CHRM1 (1128): cholinergic receptor muscarinic 1 [K04129]
* CHRM3 (1131): cholinergic receptor muscarinic 3 [K04131]
* CHRM5 (1133): cholinergic receptor muscarinic 5 [K04133]
* TUBA3D (113457): tubulin alpha 3d [K07374]
* CHRNA7 (1139): cholinergic receptor nicotinic alpha 7 subunit [K04809]
* CHUK (1147): component of inhibitor of nuclear factor kappa B kinase complex [K04467; EC 2.7.11.10]
* CSNK1A1L (122011): casein kinase 1 alpha 1 like [K08957; EC 2.7.11.1]
* COX6B2 (125965): cytochrome c oxidase subunit 6B2 [K02267]
* NDUFA11 (126328): NADH:ubiquinone oxidoreductase subunit A11 [K03956]
* COX4I1 (1327): cytochrome c oxidase subunit 4I1 [K02263]
* COX5B (1329): cytochrome c oxidase subunit 5B [K02265]
* COX6A1 (1337): cytochrome c oxidase subunit 6A1 [K02266]
* COX6A2 (1339): cytochrome c oxidase subunit 6A2 [K02266]
* COX6B1 (1340): cytochrome c oxidase subunit 6B1 [K02267]
* COX6C (1345): cytochrome c oxidase subunit 6C [K02268]
* COX7A1 (1346): cytochrome c oxidase subunit 7A1 [K02270]
* COX7A2 (1347): cytochrome c oxidase subunit 7A2 [K02270]
* COX7B (1349): cytochrome c oxidase subunit 7B [K02271]
* COX7C (1350): cytochrome c oxidase subunit 7C [K02272]
* COX8A (1351): cytochrome c oxidase subunit 8A [K02273]
* PSMA8 (143471): proteasome 20S subunit alpha 8 [K02731; EC 3.4.25.1]
* CSF1 (1435): colony stimulating factor 1 [K05453]
* CSNK1A1 (1452): casein kinase 1 alpha 1 [K08957; EC 2.7.11.1]
* CSNK1E (1454): casein kinase 1 epsilon [K08960; EC 2.7.11.1]
* CSNK2A1 (1457): casein kinase 2 alpha 1 [K03097; EC 2.7.11.1]
* CSNK2A2 (1459): casein kinase 2 alpha 2 [K03097; EC 2.7.11.1]
* CSNK2B (1460): casein kinase 2 beta [K03115]
* KLC3 (147700): kinesin light chain 3 [K10407]
* CTNNB1 (1499): catenin beta 1 [K02105]
* CYBB (1536): cytochrome b-245 beta chain [K08008, K21421; EC 1.-.-.-]
* CYC1 (1537): cytochrome c1 [K00413]
* CALML6 (163688): calmodulin like 6 [K02183]
* DDIT3 (1649): DNA damage inducible transcript 3 [K04452]
* COX7B2 (170712): cytochrome c oxidase subunit 7B2 [K02271]
* AGER (177): advanced glycosylation end-product specific receptor [K19722]
* DVL1 (1855): dishevelled segment polarity protein 1 [K02353]
* DVL2 (1856): dishevelled segment polarity protein 2 [K02353]
* DVL3 (1857): dishevelled segment polarity protein 3 [K02353]
* EIF2S1 (1965): eukaryotic translation initiation factor 2 subunit alpha [K03237]
* SLC39A11 (201266): solute carrier family 39 member 11 [K14717]
* TUBB (203068): tubulin beta class I [K07375]
* AKT1 (207): AKT serine/threonine kinase 1 [K04456; EC 2.7.11.1]
* AKT2 (208): AKT serine/threonine kinase 2 [K04456; EC 2.7.11.1]
* ERN1 (2081): endoplasmic reticulum to nucleus signaling 1 [K08852; EC 2.7.11.1, 3.1.26.-]
* SLC39A12 (221074): solute carrier family 39 member 12 [K14718]
* ATG14 (22863): autophagy related 14 [K17889]
* ATF6 (22926): activating transcription factor 6 [K09054]
* DKK1 (22943): dickkopf Wnt signaling pathway inhibitor 1 [K02165]
* ATG2A (23130): autophagy related 2A [K17906]
* PLCB1 (23236): phospholipase C beta 1 [K05858; EC 3.1.4.11]
* NCSTN (23385): nicastrin [K06171]
* FRAT2 (23401): FRAT regulator of Wnt signaling pathway 2 [K03096]
* SLC39A14 (23516): solute carrier family 39 member 14 [K14720]
* BACE1 (23621): beta-secretase 1 [K04521; EC 3.4.23.46]
* MTOR (2475): mechanistic target of rapamycin kinase [K07203; EC 2.7.11.1]
* FZD2 (2535): frizzled class receptor 2 [K02235]
* SLC39A6 (25800): solute carrier family 39 member 6 [K14712]
* BACE2 (25825): beta-secretase 2 [K07747; EC 3.4.23.45]
* GAPDH (2597): glyceraldehyde-3-phosphate dehydrogenase [K00134; EC 1.2.1.12]
* TUBB8B (260334): tubulin beta 8B [K07375]
* WIPI2 (26100): WD repeat domain, phosphoinositide interacting 2 [K17908]
* NOX1 (27035): NADPH oxidase 1 [K08008]
* UQCRQ (27089): ubiquinol-cytochrome c reductase complex III subunit VII [K00418]
* DKK4 (27121): dickkopf Wnt signaling pathway inhibitor 4 [K02165]
* DKK2 (27123): dickkopf Wnt signaling pathway inhibitor 2 [K02165]
* SLC39A1 (27173): solute carrier family 39 member 1 [K14709]
* GNAQ (2776): G protein subunit alpha q [K04634]
* CSNK2A3 (283106): casein kinase 2 alpha 3 [K03097; EC 2.7.11.1]
* SLC39A5 (283375): solute carrier family 39 member 5 [K14711]
* GRIN1 (2902): glutamate ionotropic receptor NMDA type subunit 1 [K05208]
* GRIN2A (2903): glutamate ionotropic receptor NMDA type subunit 2A [K05209]
* GRIN2B (2904): glutamate ionotropic receptor NMDA type subunit 2B [K05210]
* GRIN2C (2905): glutamate ionotropic receptor NMDA type subunit 2C [K05211]
* GRIN2D (2906): glutamate ionotropic receptor NMDA type subunit 2D [K05212]
* SLC25A4 (291): solute carrier family 25 member 4 [K05863]
* GRM5 (2915): glutamate metabotropic receptor 5 [K04604]
* SLC25A5 (292): solute carrier family 25 member 5 [K05863]
* SLC25A6 (293): solute carrier family 25 member 6 [K05863]
* GSK3B (2932): glycogen synthase kinase 3 beta [K03083; EC 2.7.11.26]
* UQCR10 (29796): ubiquinol-cytochrome c reductase, complex III subunit X [K00419]
* NRBF2 (29982): nuclear receptor binding factor 2 [K21246]
* SLC39A3 (29985): solute carrier family 39 member 3 [K14709]
* SLC39A2 (29986): solute carrier family 39 member 2 [K14709]
* HSD17B10 (3028): hydroxysteroid 17-beta dehydrogenase 10 [K08683; EC 1.1.1.35, 1.1.1.178]
* PIK3R4 (30849): phosphoinositide-3-kinase regulatory subunit 4 [K08333; EC 2.7.11.1]
* APAF1 (317): apoptotic peptidase activating factor 1 [K02084]
* APBB1 (322): amyloid beta precursor protein binding family B member 1 [K04529]
* APC (324): APC regulator of Wnt signaling pathway [K02085]
* HRAS (3265): HRas proto-oncogene, GTPase [K02833]
* IDE (3416): insulin degrading enzyme [K01408; EC 3.4.24.56]
* COX8C (341947): cytochrome c oxidase subunit 8C [K02273]
* TUBB8 (347688): tubulin beta 8 class VIII [K07375]
* TUBB2B (347733): tubulin beta 2B class IIb [K07375]
* APOE (348): apolipoprotein E [K04524]
* APP (351): amyloid beta precursor protein [K04520]
* FAS (355): Fas cell surface death receptor [K04390]
* IKBKB (3551): inhibitor of nuclear factor kappa B kinase subunit beta [K07209; EC 2.7.11.10]
* IL1A (3552): interleukin 1 alpha [K04383]
* IL1B (3553): interleukin 1 beta [K04519]
* IL6 (3569): interleukin 6 [K05405]
* INS (3630): insulin [K04526]
* INSR (3643): insulin receptor [K04527; EC 2.7.10.1]
* IRS1 (3667): insulin receptor substrate 1 [K16172]
* ARAF (369): A-Raf proto-oncogene, serine/threonine kinase [K08845; EC 2.7.11.1]
* ITPR1 (3708): inositol 1,4,5-trisphosphate receptor type 1 [K04958]
* ITPR2 (3709): inositol 1,4,5-trisphosphate receptor type 2 [K04959]
* ITPR3 (3710): inositol 1,4,5-trisphosphate receptor type 3 [K04960]
* NDUFS7 (374291): NADH:ubiquinone oxidoreductase core subunit S7 [K03940; EC 7.1.1.2]
* KIF5A (3798): kinesin family member 5A [K10396; EC 5.6.1.3]
* KIF5B (3799): kinesin family member 5B [K10396; EC 5.6.1.3]
* KIF5C (3800): kinesin family member 5C [K10396; EC 5.6.1.3]
* KLC1 (3831): kinesin light chain 1 [K10407]
* KRAS (3845): KRAS proto-oncogene, GTPase [K07827]
* LPL (4023): lipoprotein lipase [K01059; EC 3.1.1.34]
* LRP1 (4035): LDL receptor related protein 1 [K04550]
* LRP6 (4040): LDL receptor related protein 6 [K03068]
* LRP5 (4041): LDL receptor related protein 5 [K03068]
* MAPT (4137): microtubule associated protein tau [K04380]
* MAP3K5 (4217): mitogen-activated protein kinase kinase kinase 5 [K04426; EC 2.7.11.25]
* MME (4311): membrane metalloendopeptidase [K01389; EC 3.4.24.11]
* UQCRHL (440567): ubiquinol-cytochrome c reductase hinge protein like [K00416]
* BECN2 (441925): beclin 2 [K08334]
* MT-ATP6 (4508): ATP synthase F0 subunit 6 [K02126]
* MT-ATP8 (4509): ATP synthase F0 subunit 8 [K02125]
* MT-CO1 (4512): cytochrome c oxidase subunit I [K02256; EC 7.1.1.9]
* MT-CO2 (4513): cytochrome c oxidase subunit II [K02261]
* MT-CO3 (4514): cytochrome c oxidase subunit III [K02262]
* MT-CYB (4519): cytochrome b [K00412]
* MT-ND1 (4535): NADH dehydrogenase subunit 1 [K03878; EC 7.1.1.2]
* MT-ND2 (4536): NADH dehydrogenase subunit 2 [K03879; EC 7.1.1.2]
* MT-ND3 (4537): NADH dehydrogenase subunit 3 [K03880; EC 7.1.1.2]
* MT-ND4 (4538): NADH dehydrogenase subunit 4 [K03881; EC 7.1.1.2]
* MT-ND4L (4539): NADH dehydrogenase subunit 4L [K03882; EC 7.1.1.2]
* MT-ND5 (4540): NADH dehydrogenase subunit 5 [K03883; EC 7.1.1.2]
* MT-ND6 (4541): NADH dehydrogenase subunit 6 [K03884; EC 7.1.1.2]
* ATF4 (468): activating transcription factor 4 [K04374]
* NDUFA1 (4694): NADH:ubiquinone oxidoreductase subunit A1 [K03945]
* NDUFA2 (4695): NADH:ubiquinone oxidoreductase subunit A2 [K03946]
* NDUFA3 (4696): NADH:ubiquinone oxidoreductase subunit A3 [K03947]
* COXFA4 (4697): cytochrome c oxidase associated subunit FA4 [K03948]
* NDUFA5 (4698): NADH:ubiquinone oxidoreductase subunit A5 [K03949]
